adenine and adenosine salvage I

Organism: Homo sapiens
Source: HumanCyc 17.1

Identifier: P121-PWY
Synonyms: adenosine nucleosides salvage I; purine salvage; salvage pathway of adenosine nucleosides
Pathway class: Adenine and Adenosine Salvage
Evidence: computational, experimental
References: PMID 412851

Summary:
Adenosine nucleotides can be synthesized de novo. In that route AMP (AMP) is synthesized via IMP (IMP) and adenylosuccinate, which is converted to AMP by the action of adenylosuccinate lyase (see superpathway of adenosine nucleotides de novo biosynthesis II). Note that the free base adenine or the ribonucleoside adenosine are not produced via the de novo pathway. Many organisms can also recycle adenosine nucleotides by a combination of degradation and salvage pathways. The degradation pathways are responsible for the conversion of the nucleotides to the nucleoside (adenosine) and free base form (adenine), and further degradation to compounds that can be catabolized to basic building blocks (for example, see adenosine nucleotides degradation II). However, both adenosine and adenine can be salvaged by certain enzymes, and be converted back to nucleotide form. The enzyme purine phosphorylase (DeoD) (EC 2.4.2.1) cleaves adenosine to adenine and α-D-ribose-1-phosphate, while a second enzyme, such as adenine phosphoribosyltransferase, can utilize 5-phospho-α-D-ribose 1-diphosphate to convert the free base to the mononucleotide AMP. Other routes from adenosine to AMP are described in adenine and adenosine salvage II and adenine and adenosine salvage VI. Either of these routes enables the organism to salvage the degradation products of adenosine nucleotides, and recycle them back to nucleotide form.

Steps:
1. adenosine + phosphate <=> α-D-ribose-1-phosphate + adenine (EC 2.4.2.1; ADENPHOSPHOR-RXN)
   no enzyme is linked to this step in the database
2. 5-phospho-α-D-ribose 1-diphosphate + adenine => diphosphate + AMP (EC 2.4.2.7; ADENPRIBOSYLTRAN-RXN)
   enzyme: Adenine phosphoribosyltransferase, encoded by APRT

Genes (3): APRT, LACC1, PNP
